Complex: Phosphatidylinositol 3-kinase (PIK3CA, PIK3R2)
Species: Bos taurus
Database: CORUM
Description: The results demonstrate that p110 is able to form a stable, active PI 3-kinase complex with either of the p85 isoforms.
Synonyms: PI3-kinase p85-subunit beta- PI3-kinase p110 complex
Functions: phosphatidylinositol-mediated signaling; phosphatidylinositol phosphorylation
Purification: anti bait coimmunoprecipitation
Reference: PMID 8313896

Subunits (2):
- PIK3CA (phosphatidylinositol-4,5-bisphosphate 3-kinase catalytic subunit alpha): Phosphatidylinositol 4,5-bisphosphate 3-kinase catalytic subunit alpha isoform
- PIK3R2 (phosphoinositide-3-kinase regulatory subunit 2): Phosphatidylinositol 3-kinase regulatory subunit beta
